Organism: Homo sapiens

Steps:

Step 1. p16INK4A mutants do not bind CDK4
Failed reaction: it does not take place, and no products form. Normal inputs: p16INK4A LoF mutants (CDK4) + Cdk4
Takes place in: cytosol
Wild type p16INK4A is able to form a complex with either CDK4 or CDK6 and prevent formation of catalytically active CDK complexes consisting of CDK4 or CDK6 and D-type cyclins (CCND). Several CDKN2A missense mutations found in cancer lead to amino acid substitutions in p16INK4A that impair binding of p16INK4A mutants to CDK4 while binding of these mutants to CDK6 is preserved. Functionally tested p16INK4A mutants that bind to CDK6 but not to CDK4 are:
p16INK4A R24P (Harland et al. 1997, Becker et al. 2001, Jones et al. 2007, McKenzie et al. 2010)
p16INK4A E88K (Ruas et al. 1999)
p16INK4A R112_L113insR (Ruas et al. 1999)
p16INK4A R24P is partially functional in inhibiting cellular proliferation (Jones et al. 2007), but its activity is severely reduced (Becker et al. 2001). Partial functionality in inhibition of cellular proliferation is also attributed to p16INK4A E88K (Ruas et al. 1999), but experimental evidence is lacking. The ability of p16INK4A R112_L113insR to inhibit cellular proliferation has not been tested.
A number of p16INK4A missense mutants have only been tested for their ability to bind to CDK4, but not CDK6. Mutants impaired in CDK4 binding whose binding to CDK6 has not been established include:
p16INK4A T18_A19dup (Kannengiesser et al. 2009)
p16INK4A G23D (Scaini et al. 2009, Kannengiesser et al. 2009, McKenzie et al. 2010)
p16INK4A G35A (Kannengiesser et al. 2009, McKenzie et al. 2010, Scaini et al. 2014)
p16INK4A G35V (Kannengiesser et al. 2009, McKenzie et al. 2010, Scaini et al. 2014)
p16INK4A A60R (Kannengiesser et al. 2009, McKenzie et al. 2010)
p16INK4A A60V (Kannengiesser et al. 2009, McKenzie et al. 2010)
p16INK4A G67_N71del (Kannengiesser et al. 2009)
p16INK4A D74Y (Kannengiesser et al. 2009)
p16INK4A T77P (Kannengiesser et al. 2009)
p16INK4A R80P (Kannengiesser et al. 2009)
p16INK4A L97R (Kannengiesser et al. 2009, McKenzie et al. 2010)
p16INK4A R99P (Kannengiesser et al. 2009, McKenzie et al. 2010)
p16INK4A G23D shows a reduced ability to prevent CDK4-mediated phosphorylation of RB1 (Scaini et al. 2009) and to inhibit cellular proliferation (Scaini et al. 2014). Impairment of ability to inhibit cellular proliferation was also demonstrated for p16INK4A G35A and p16INK4A G35V (Scaini et al. 2014), p16INK4A D74Y (Scaini et al. 2014), p16INK4A R80P (Jenkins et al. 2013) and p16INK4A R99P (Jenkins et al. 2013).
Based on sequence change similarity, the following p16INK4A mutants that have not been tested for their ability to bind to CDK4 or CDK6, but have been reported in cancer and predicted to be pathogenic ( COSMIC database: Forbes et al. 2017) are annotated as candidates:
p16INK4A G23S
p16INK4A G23V
p16INK4A G35E
p16INK4A G35R
p16INK4A G35W
p16INK4A A60E
p16INK4A A60S
p16INK4A T77S
p16INK4A L97P
p16INK4A G23S and p16INK4A G23V show reduced ability to inhibit cellular proliferation (Scaini et al. 2014). p16INK4A G35E and p16INK4A G35R were shown to be markedly impaired in their ability to inhibit cellular proliferation, while p16INK4A G35W is somewhat impaired (Scaini et al. 2014). p16INK4A D74N (p16INK4A Asp74Ans) was not annotated because, while it is predicted to be pathogenic, it retains the ability to bind CDK4 and CDK6 (Yarbrough et al. 1999).
Mechanistic consequences of some p16INK4A mutations have not yet been elucidated. For example, substitution of alanine to proline at position 36, which is a consequence of a missense mutation in the exon 1alpha of CDKN2A, thus affecting only p16INK4A, results in expression of a mutant p16INK4A A36P protein. p16INK4A A36P retains the ability to bind to CDK4 (Becker et al. 2001, although not reproduced by McKenzie et al. 2010), but is not able to consistently inhibit CDK4-mediated phosphorylation of RB1 (Haferkamp et al. 2008), and is impaired in its ability to induce cell cycle arrest (Becker et al. 2001, Haferkamp et al. 2008). Another study shows that p16INK4A A36P retains cell cycle arrest-inducing ability, but is impaired in its ability to regulate intracellular oxidative stress (Jenkins et al. 2013).
Where:
  p16INK4A LoF mutants (CDK4) = any of p16INK4A R24P (CDKN2A), CDKN2A G23D, CDKN2A G35A, CDKN2A G35V, CDKN2A D74Y, CDKN2A T18_A19dup, CDKN2A A60V, CDKN2A A60R, CDKN2A G67_N71del, CDKN2A T77P, CDKN2A R80P, CDKN2A L97R, CDKN2A R99P, CDKN2A E88K, CDKN2A R112dup, CDKN2A G23S, CDKN2A G23V, CDKN2A G35E, CDKN2A G35R, CDKN2A G35W, CDKN2A A60S, CDKN2A A60E, CDKN2A T77S, CDKN2A L97P
  CDKN2A T18_A19dup: with Insertion of residues 18 to 19 at 20 from UniProt:P42771 CDKN2A
  CDKN2A G67_N71del: with Deletion of residues 67 to 71
  CDKN2A R112dup: with Insertion of residues 112 to 112 at 113 from UniProt:P42771 CDKN2A
Evidence (PubMed): 19712690, 19260062, 27899578, 10498896, 9328469, 17909018, 11595726, 20340136, 24659262

Participating genes (2): CDK4, CDKN2A

Name of the pathway: Evasion of Oncogene Induced Senescence Due to Defective p16INK4A binding to CDK4
Reactome R-HSA-9630791

Parent pathway: Evasion of Oncogene Induced Senescence Due to p16INK4A Defects

Missense mutations and small indels in the CDKN2A gene, which result in amino acid changes in p16INK4A that impair its ability to bind to CDK4, interfere with p16INK4A-mediated induction of cellular senescence in response to oncogenic signaling (Jones et al. 2007).
Loss-of-function mutations in p16INK4A can also contribute to cancer by interfering with p16INK4A-mediated inhibition of NFKB signaling (Becker et al. 2005).
Evidence (PubMed): 15913553, 17909018